Mechanistic scheme depicting ER stress and immune escape via exosomal miRNA‐mediated cell‐cell communication
Endoplasmic reticulum stress‐induced exosomal miR‐27a‐3p promotes immune escape in breast cancer via regulating PD‐L1 expression in macrophages. Xiaoli Yao, et al. J Cell Mol Med. 2020 Sep;24(17):9560-9573. PMC7520328, F8

Mechanistic scheme depicting ER stress and immune escape via exosomal miRNA‐mediated cell‐cell communication. ER stress promotes exosomal miR‐27a‐3p from breast cancer cells and up‐regulates PD‐L1 expression in macrophages, thereby promoting immune evasion of breast cancer cells. ER stress‐induces the secretion of miR‐27a‐3p‐loaded exosomes from breast cancer cells. Exosomal miR‐27a‐3p up‐regulates PD‐L1 in macrophages and promotes immune evasion of breast cancer cells by activating the PTEN‐AKT/PI3K pathway

Automatic matches of the figure's words to Homo sapiens gene names (unchecked): PTEN, AKT2, AKT3, AKT1, CD274, IL2
